EC 2.7.1.86: NADH kinase (BRENDA) (part 1 of 2)
Reaction: ATP + NADH = ADP + NADPH
Class: Transferases > Transferring phosphorus-containing groups > Phosphotransferases with an alcohol group as acceptor
Synonyms: ATP-NADH kinase, ATP:NADH 2'-phosphotransferase, ATP:NADH2 2'-phosphotransferase, diphosphopyridine nucleotide (reduced) kinase, DPNH kinase, kinase, reduced nicotinamide adenine dinucleotide (phosphorylating), Mfnk, NAD(H) kinase, NAD(H)K, NADH kinase, NADH kinase POS5, mitochondrial, NADH2 kinase, NADHK, NADK, NADK-1, NADK1, NADK3, nicotinamide adenine dinucleotide (reduced) kinase, nicotinamide adenine dinucleotide hydride kinase, Pos5, Pos5p, Posp5, Ppnk, reduced diphosphopyridine nucleotide kinase, reduced nicotinamide adenine dinucleotide kinase (phosphorylating), Utr1, YEF1, Yef1p, YEL041W
MetaCyc pathways: NAD(P)/NADPH interconversion; cytosolic NADPH production (yeast); mitochondrial NADPH production (yeast)

Protein in Saccharomyces cerevisiae: studied in [Griffiths 1972, Iwahashi 1989a, Iwahashi 1989b, Iwahashi 1989c, Strand 2003, Outten 2003, Stuart 2009, Shi 2011, Lee 2013a, Lee 2013b, Pain 2010, Tomas-Gamisans 2020]; UTR1 (P21373) (cf. EC 2.7.1.23) [Shi 2005]; POS5 (Q06892) [Bieganowski 2006, Ando 2011, Hong 2016]; C7GJD6 [Kawai 2008]; YEF1 (P32622), POS5 (Q06892) [Hou 2009, Li 2018]
Natural substrates and products in Saccharomyces cerevisiae: ATP + NADH -> ADP + NADPH (may be involved in maintaining the level of triphosphopyridine nucleotide in the mitochondria) [Griffiths 1972]; POS5 NADH kinase is required for mitochondrial stability with a critical role in detoxification of reactive oxygen species [Strand 2003]; ATP + NADH -> ADP + NADPH (the enzyme has primarily NADH kinase activity in mitochondria, mitochondrial NADPH is largely provided by the POS5 NADH kinase) [Outten 2003]; ATP + NADH -> ADP + NADPH (Pos5 is responsible for all mitochondrial NAD/NADH kinase. Transitory exposure of Pos5 to the cytoplasm is required for the viability of utr1 mutants) [Bieganowski 2006]; NADH kinase does not increase the rate of xylose consumption [Hou 2009]; ATP + NADH -> ADP + NADPH [Hong 2016]
Substrates and products in Saccharomyces cerevisiae: ATP + NADH -> ADP + NADPH (specific for NADH) [Griffiths 1972, Iwahashi 1989c]; CTP + NADH -> CDP + NADPH (67% of activity with ATP) [Griffiths 1972]; GTP + NADH -> GDP + NADPH (45% of activity with ATP) [Griffiths 1972]; ITP + NADH -> IDP + NADPH (61% of activity with ATP) [Griffiths 1972]; UTP + NADH -> UDP + NADPH (50% of activity with ATP) [Griffiths 1972]; ATP + NADH -> ADP + NADPH [Iwahashi 1989a, Iwahashi 1989b, Outten 2003, Shi 2005, Bieganowski 2006, Hou 2009, Stuart 2009, Shi 2011, Lee 2013a, Pain 2010, Li 2018]; ATP + NADH -> ADP + NADPH (NAD+ completely ineffective) [Iwahashi 1989c]; ATP + NAD+ -> ADP + NADP+ (2fold preference for NADH over NAD+) [Strand 2003]; ATP + NADH -> ADP + NADPH (2fold preference for NADH over NAD+) [Strand 2003]; ATP + NAD+ -> ADP + NADP+ (activity with NAD+ is 50fold lower than with NADH) [Outten 2003]; enzyme additionally show NAD+ kinase activity, Km value for NAD+ is 0.5 mM [Shi 2005]; ATP + NAD+ -> ADP + NADP+ [Bieganowski 2006, Kawai 2008, Hou 2009]; ATP + NADH -> ADP + NADPH (phosphorylates NADH with 2% of the specific activity of its NAD kinase activity) [Bieganowski 2006]; ATP + NADH -> ADP + NADPH (possesses 33% activity with NADH and ATP compared to the activity obtained with NAD and ATP) [Bieganowski 2006]; ATP + NADH -> ADP + NADPH (isoform Pos5p shows 167% activity compared to NAD+) [Kawai 2008]; does not accept poly(P) as phosphoryl donor [Kawai 2008]; ATP + NADH => ADP + NADPH [Lee 2013b]; ATP + NAD+ -> ADP + NADP+ (the enzyme has much higher NADH kinase than NAD kinase activity) [Ando 2011]; ATP + NADH -> ADP + NADPH (the enzyme has much higher NADH kinase than NAD kinase activity) [Ando 2011]
Cofactors in Saccharomyces cerevisiae: ATP [Bieganowski 2006, Hou 2009, Stuart 2009]; NADH [Kawai 2008]; NAD+ [Hou 2009]
Metals and ions in Saccharomyces cerevisiae: Mg2+ (either Mn2+ or Mg2+ activate at low concentrations. Km: Km: 1.0 mM) [Griffiths 1972]; Mn2+ (either Mn2+ or Mg2+ activate at low concentrations) [Griffiths 1972]
Activators (+) in Saccharomyces cerevisiae: acetate (high concentrations of carboxylic acid, e.g. acetate required for maximal activity) [Griffiths 1972]; acetate (maximal enhancement of activity, about 7fold is observed with 100 mM acetate, enzyme reconstituted in liposomes, maximal enhancement of solubilized enzyme with 400 mM acetate) [Iwahashi 1989b]; acetate (activates) [Iwahashi 1989c]
Inhibitors (-) in Saccharomyces cerevisiae: ATP (above 5 mM) [Griffiths 1972]; Mg2+ (at 10 mM or above) [Griffiths 1972]; Mn2+ (at 1 mM or above) [Griffiths 1972]; eosin-5-maleimide [Iwahashi 1989a]; PCMB [Iwahashi 1989a]; phosphoenolpyruvate (20 mM, 63% inhibition, reconstituted enzyme. Solubilized enzyme is inhibited 55% by 30 mM) [Iwahashi 1989b]; 3-acetyl-NAD+ (1 mM, 15% inhibition) [Iwahashi 1989c]; ATP (above 6 mM) [Iwahashi 1989c]; iodoacetic acid (5 mM, 87% inhibition, NADH protects) [Iwahashi 1989c]; NEM (5 mM, 77% inhibition, NADH protects, ATP not) [Iwahashi 1989c]; PCMB (5 mM, 49% inhibition) [Iwahashi 1989c]; phosphoenolpyruvate (30 mM, 57% inhibition) [Iwahashi 1989c]
KM in Saccharomyces cerevisiae: 0.042 mM for NADH (pH 7.8, 30°C, in presence of 0.2 M sodium acetate) [Griffiths 1972]; 1 mM for ATP (pH 7.8, 30°C, in presence of 0.2 M sodium acetate) [Griffiths 1972]; 0.027 mM for NADH (NADH kinase reconstituted in liposomes) [Iwahashi 1989b]; 0.105 mM for NADH (solubilized enzyme form) [Iwahashi 1989b]; 0.133 mM for ATP (NADH kinase reconstituted in liposomes) [Iwahashi 1989b]; 2.1 mM for ATP (solubilized enzyme form) [Iwahashi 1989b]; 0.105 mM for NADH (pH 7.4, 30°C) [Iwahashi 1989c]; 2.1 mM for ATP (pH 7.4, 30°C) [Iwahashi 1989c]; 3.9 mM for NADH (pH 8.0, 30°C) [Shi 2005]; 0.032 mM for NADH (mutant enzyme R293H, in 100 mM Tris-HCl, pH 8.0, at 37°C) [Ando 2011]; 0.19 mM for NADH (wild type enzyme, in 100 mM Tris-HCl, pH 8.0, at 37°C) [Ando 2011]; 1.3 mM for NAD+ (mutant enzyme R293H, in 100 mM Tris-HCl, pH 8.0, at 37°C) [Ando 2011]; 4.5 mM for NAD+ (wild type enzyme, in 100 mM Tris-HCl, pH 8.0, at 37°C) [Ando 2011]; 0.17 mM for ATP (pH and temperature not specified in the publication) [Li 2018]; 2 mM for NADH (pH and temperature not specified in the publication) [Li 2018]
kcat in Saccharomyces cerevisiae: 6.2 s-1 for NAD+ (mutant enzyme R293H, in 100 mM Tris-HCl, pH 8.0, at 37°C) [Ando 2011]; 7.4 s-1 for NAD+ (wild type enzyme, in 100 mM Tris-HCl, pH 8.0, at 37°C) [Ando 2011]; 7.7 s-1 for NADH (mutant enzyme R293H, in 100 mM Tris-HCl, pH 8.0, at 37°C) [Ando 2011]; 16.1 s-1 for NADH (wild type enzyme, in 100 mM Tris-HCl, pH 8.0, at 37°C) [Ando 2011]
kcat/KM in Saccharomyces cerevisiae: 1.6 mM-1 s-1 for NAD+ (wild type enzyme, in 100 mM Tris-HCl, pH 8.0, at 37°C) [Ando 2011]; 4.8 mM-1 s-1 for NAD+ (mutant enzyme R293H, in 100 mM Tris-HCl, pH 8.0, at 37°C) [Ando 2011]; 85 mM-1 s-1 for NADH (wild type enzyme, in 100 mM Tris-HCl, pH 8.0, at 37°C) [Ando 2011]; 241 mM-1 s-1 for NADH (mutant enzyme R293H, in 100 mM Tris-HCl, pH 8.0, at 37°C) [Ando 2011]
Specific activity in Saccharomyces cerevisiae: 0.279 µmol/min/mg [Griffiths 1972]; 729 µmol/min/mg [Iwahashi 1989c]; 0.1 µmol/min/mg (with GTP as phosphate donor) [Bieganowski 2006]; 0.5 µmol/min/mg (with CTP as phosphate donor) [Bieganowski 2006]; 1.2 µmol/min/mg (with ATP as phosphate donor) [Bieganowski 2006]
Function in Saccharomyces cerevisiae: physiological function (a triple mutant lacking the activities of ATP-NAD/NADH kinase Utr1, ATP-NADH kinase Pos5 and ATP-NADH kinase Yel041wp, i.e. Yef1, is viable and does not show growth defects. Presence of Utr1 protein is critical for growth in low iron medium) [Shi 2005]; malfunction (yeast cells lacking the mitochondrial NADH kinase encoded by POS5 display increased sensitivity to hydrogen peroxide, a slow-growth phenotype, reduced mitochondrial function and increased levels of mitochondrial protein oxidation and mitochondrial DNA mutations) [Stuart 2009]; malfunction (deletion of the POS5 gene results in respiratory deficiency, anti-oxidative dysfunction and arginine auxotrophy of cells, and the respiratory deficiency is fatal for mitochondrial function) [Shi 2011]; physiological function (the enzyme contributes to the maintenance of respiratory chain complex activities) [Shi 2011]; malfunction (DELTApos5 mitochondria cannot efficiently synthesize Fe-S clusters on endogenous aconitase or imported ferredoxin) [Pain 2010]; physiological function (the enzyme is required for efficient iron-sulfur cluster biogenesis in wild type mitochondria) [Pain 2010]
Expression in Saccharomyces cerevisiae: up-regulated (transcription of POS5 is upregulated 3.4fold after treatment for 10-12 min with 2.5 mM Cu2+) [Kawai 2008]
Localisation in Saccharomyces cerevisiae: cytosol [Griffiths 1972, Hou 2009, Li 2018]; mitochondrion [Griffiths 1972, Outten 2003, Bieganowski 2006, Kawai 2008, Hou 2009, Stuart 2009, Shi 2011, Lee 2013b, Pain 2010, Ando 2011]; mitochondrion (the enzyme is localized and functions at the intermembrane space side of the inner membrane) [Iwahashi 1989a]; mitochondrion (localized exclusively in mitochondria) [Iwahashi 1989c]; mitochondrion (enzyme functions exclusively in mitochondria) [Strand 2003]; cytoplasm [Bieganowski 2006]; mitochondrial matrix [Li 2018]
Variants in Saccharomyces cerevisiae: H231D (the mutant exhibits no activity towards NAD+ and low activity for NADH) [Ando 2011]; R293H (the mutation reduces the ratio of NADH kinase activity to NAD kinase activity from 8.6 to 2.1) [Ando 2011]; R293H/H231D (inactive) [Ando 2011]
Subunits in Saccharomyces cerevisiae: presence of 2 or more subunits of different size [Iwahashi 1989c]; x * 50000, truncated protein, SDS-PAGE [Lee 2013a]; homodimer (2 * 46285, calculated from amino acid sequence) [Ando 2011]; 1 * 60000 [Li 2018]; homooctamer (8 * 60000) [Li 2018]
Molecular weight in Saccharomyces cerevisiae: 160000 Da (gel filtration) [Iwahashi 1989c]; 46000 Da [Kawai 2008]; 50000 Da (x * 50000, truncated protein, SDS-PAGE) [Lee 2013a]; 46285 Da (2 * 46285, calculated from amino acid sequence) [Ando 2011]; 60000 Da (subunit) [Li 2018]
pH optimum in Saccharomyces cerevisiae: 7.9-8.6 [Griffiths 1972]; 8 (NADH kinase reconstituted in liposomes) [Iwahashi 1989b]; 8.5 [Iwahashi 1989c]; 8 (optimum pH for NAD kinase activity of Pos5) [Ando 2011]; 9.5 (optimum pH for NADH kinase activity of Pos5) [Ando 2011]
pH range in Saccharomyces cerevisiae: 6.2-9.9 (pH 6.2: about 35% of maximal activity, pH 9.9: about 50% of maximal activity) [Griffiths 1972]
Thermal stability in Saccharomyces cerevisiae: 35 °C (5 min, 35% loss of activity) [Iwahashi 1989c]; 55 °C (5 min, 95% loss of activity) [Iwahashi 1989c]
Stability in Saccharomyces cerevisiae: ammonium sulfate, 0.2 M protects against denaturation [Griffiths 1972]
Storage in Saccharomyces cerevisiae: 4°C or -20°C, 95% loss of activity after overnight storage [Griffiths 1972]; -30°C, 20 mM Tris-HCl buffer, pH 7.8, 0.2 M ammonium sulfate, 20 mM MgCl2, 2 mM EDTA, stable for 1 month or more [Iwahashi 1989c]; 0-5°C, 20 mM Tris-HCl buffer, pH 7.8, 0.2 M ammonium sulfate, 20 mM MgCl2, 2 mM EDTA, stable for 7 days [Iwahashi 1989c]
Crystal structure in Saccharomyces cerevisiae: Pos5 complexed with NADH, sitting drop vapor diffusion method, using 15% (v/v) 2-methyl 2,4-pentanediol, 5% (w/v) polyethylene glycol 4000 and 100 mM imidazole-HCl, pH 8.0, at 20°C [Ando 2011]
Cloning in Saccharomyces cerevisiae: overproduction of the POS5 gene product in Escherichia coli [Strand 2003]; overexpression in Escherichia coli [Outten 2003]; expressed in Escherichia coli [Bieganowski 2006, Lee 2013b]; expression in Escherichia coli as N-terminally His-tagged fusion [Bieganowski 2006]; expressed in Escherichia coli BL21star(DE3) cells [Lee 2013a]; expressed in Escherichia coli BL21DE3 cells [Pain 2010]; expressed in Escherichia coli RosettaBlue(DE3) cells [Ando 2011]; overpressed in Pichia pastoris, either directed to the cytosol or to the mitochondria. POS5 overexpression increases the NADPH/NADPx02 ratio in all the strains and under all conditions tested [Tomas-Gamisans 2020]; pos5 is co-expressed with poly-3-hydroxybutyrate (PHB) synthetic operon phbCAB in Escherichia coli. The recombinant strain carrying pos5 and phbCAB co-expression plasmid reaches 5.96 g/l cell dry weight with 64.1% PHB accumulation in 72 h shake flask cultivation, while the control strain without pos5 yields 3.93 g/l cell dry weight with 58.5% PHB content [Hong 2016]
Purification in Saccharomyces cerevisiae: cobalt chelate affinity column chromatography [Bieganowski 2006]; Ni-NTA column chromatography [Pain 2010]; Ni-NTA agarose column chromatography and Superdex 200 gel filtration [Ando 2011]
Application in Saccharomyces cerevisiae: biotechnology (recombinant protein overproduction often results in oxidative stress, causing deviations from the optimal redox cofactor regeneration balance. This becomes one of the limiting factors in obtaining high levels of heterologous protein production. Overexpression of NADH kinase enzyme from Saccharomyces cerevisiae (Pos5) in the cytosol of Pichia pastoris results in a significant improvement in the production of the model protein) [Tomas-Gamisans 2020]; biotechnology (NADH kinase can be employed as an effective metabolic manipulation target to improve poly-3-hydroxybutyrate synthesis) [Hong 2016]; synthesis (NADH kinase can be employed as an effective metabolic manipulation target to improve poly-3-hydroxybutyrate synthesis) [Hong 2016]
Names used in Saccharomyces cerevisiae: Utr1 [Shi 2005, Bieganowski 2006, Hou 2009]; NADH kinase POS5, mitochondrial [Bieganowski 2006]; Pos5 [Bieganowski 2006, Hou 2009, Ando 2011, Tomas-Gamisans 2020, Li 2018, Hong 2016]; YEF1 [Bieganowski 2006, Hou 2009, Li 2018]; YEL041W [Bieganowski 2006]; Pos5p [Kawai 2008, Shi 2011, Lee 2013a, Lee 2013b]; ATP:NADH 2'-phosphotransferase [Hou 2009]; NADK [Shi 2011]; nicotinamide adenine dinucleotide hydride kinase [Shi 2011]; Posp5 [Pain 2010]; NADHK [Ando 2011]

Protein in Arabidopsis thaliana: first discovery in plants [Turner 2005]; NADK1 (Q56YN3) (ecotype Ws-4) [Berrin 2005]; ecotype Col [Chai 2006]; studied in [Kawai 2008, Waller 2010]
Substrates and products in Arabidopsis thaliana: ATP + NAD+ -> ADP + NADP+ (NADH is preferred 100fold over NAD+) [Turner 2005]; ATP + NADH -> ADP + NADPH (preferentially phosphorylates reduced NAD+ but can use oxidized NAD+. ATP is preferred phophoryl donor but UTP, GTP, and CTP may substitute with lower activity) [Turner 2005]; ATP + NADH -> ADP + NADPH (NADH is preferred 100fold over NAD+) [Turner 2005]; CTP + NADH -> CDP + NADPH (ATP is preferred substrate) [Turner 2005]; GTP + NADH -> GDP + NADPH (ATP is preferred substrate) [Turner 2005]; diphosphate or polyphosphate is not used as a phosphoryl donor [Turner 2005]; no substrate: diphosphate, polyphosphate [Turner 2005]; UTP + NADH -> UDP + NADPH (ATP is preferred substrate) [Turner 2005]; ATP + NAD+ -> ADP + NADP+ [Berrin 2005]; ATP + NADH -> ADP + NADPH (shows a 2fold preference for NADH over NAD+) [Berrin 2005]; ATP + NADH -> ADP + NADPH [Chai 2006]; ATP + NADH -> ADP + NADPH (isoform NADK1 shows 169% activity compared to NAD+) [Kawai 2008]; ATP + NADH -> ADP + NADPH (prefers NADH as a substrate, but can also use NAD+ with a much lower efficiency) [Waller 2010]
Cofactors in Arabidopsis thaliana: ATP [Berrin 2005, Chai 2006, Waller 2010]; NADH [Kawai 2008]
Metals and ions in Arabidopsis thaliana: Ca2+ (far less active than Mg2+ and Mn2+) [Turner 2005]; Ca2+ (8% of the activity with Mg2+) [Turner 2005]; Mg2+ (Mn2+ can substitute for Mg2+ to stabilize the phosphoanhydride bonds of ATP but with only 28% of the activity. Km-value Mg2+, 1.16 mM) [Turner 2005]; Mg2+ (required, Km-value 1.16 mM) [Turner 2005]; Mn2+ (Mn2+ can substitute for Mg2+ to stabilize the phosphoanhydride bonds of ATP but with only 28% of the activity) [Turner 2005]; Mn2+ (28% of the activity with Mg2+) [Turner 2005]; Zn2+ (far less active than Mg2+ and Mn2+) [Turner 2005]; Zn2+ (4% of the activity with Mg2+) [Turner 2005]; Mg2+ (required for activity) [Berrin 2005]; no significant increase in NAD(H) kinase activity is detected in the presence of Ca2+ /calmodulin [Berrin 2005]
Activators (+) in Arabidopsis thaliana: EGTA (0.5 mM) [Berrin 2005]
Inhibitors (-) in Arabidopsis thaliana: diphosphate (mixed inhibitor both to NADH and ATP) [Turner 2005]; p-chloromercuribenzoate (0.01 mM, 42% residual activity) [Turner 2005]
KM in Arabidopsis thaliana: 0.042 mM for NADH (pH 7.9, 25°C) [Turner 2005]; 0.042 mM for NADH (pH 7.9, 25°C, the specificity constant (vmax/Km) for NADH is 100fold greater than for NAD+) [Turner 2005]; 0.062 mM for ATP (pH 7.9, 25°C) [Turner 2005]; 0.062 mM for ATP (pH 7.9, 25°C, cosubstrate NADH) [Turner 2005]; 0.156 mM for UTP (pH 7.9, 25°C, cosubstrate NADH) [Turner 2005]; 0.461 mM for GTP (pH 7.9, 25°C, cosubstrate NADH) [Turner 2005]; 0.759 mM for CTP (pH 7.9, 25°C, cosubstrate NADH) [Turner 2005]; 2.39 mM for NAD+ (pH 7.9, 25°C) [Turner 2005]; 2.39 mM for NAD+ (pH 7.9, 25°C, the specificity constant (vmax/Km) for NADH is 100fold greater than for NAD+) [Turner 2005]
Specific activity in Arabidopsis thaliana: 15.1 µmol/min/mg (NAD+ as substrate, pH 7.9, 25°C) [Turner 2005]; 15.6 µmol/min/mg (pH 7.9, 25°C, substrate NAD+) [Turner 2005]; 40.1 µmol/min/mg (NADH as susbtrate, pH 7.9, 25°C) [Turner 2005]; 40.1 µmol/min/mg (pH 7.9, 25°C, substrate NADH) [Turner 2005]; 3.4 µmol/min/mg (in the presence of 0.5 mM EGTA, using NAD+ as a substrate) [Berrin 2005]; 5.75 µmol/min/mg (in the presence of 0.5 mM EGTA, using NADH as a substrate) [Berrin 2005]
Expression in Arabidopsis thaliana: up-regulated (transcription of isoform NADK1 is upregulated by 3 and 8fold after treatment of plant cells with 5 mM H2O2 and irradiation, respectively) [Kawai 2008]; up-regulated (NADK3 activity is first observed in stage 1.0-1.02, most notably in the procambium and vasculature of cotyledons) [Waller 2010]
Localisation in Arabidopsis thaliana: cytosol (putative) [Turner 2005]; not: mitochondrial [Turner 2005]; cytoplasm [Chai 2006]; peroxisome (NADK3 localizes to the peroxisomal matrix via a novel type 1 peroxisomal targeting signal) [Waller 2010]
Source tissue in Arabidopsis thaliana: cell culture [Turner 2005]; cell suspension culture [Turner 2005]; leaf [Turner 2005, Berrin 2005, Chai 2006]; flower [Chai 2006]; root [Chai 2006]; silique [Chai 2006]; stem [Chai 2006]; leaf (restricted primarily to leaf vasculature) [Waller 2010]; root primordium (restricted to lateral root primordium) [Waller 2010]; vascular bundle (restricted primarily to leaf vasculature) [Waller 2010]
Subunits in Arabidopsis thaliana: dimer (2 * 35000, SDS-PAGE) [Turner 2005]
Molecular weight in Arabidopsis thaliana: 35000 Da (2 * 35000, SDS-PAGE) [Turner 2005]; 78000 Da (gel filtration) [Turner 2005]; 58000 Da (SDS-PAGE) [Berrin 2005]; 58250 Da (calculated from amino acid sequence) [Berrin 2005]; 58000 Da (isoform NADK1) [Kawai 2008]
pH optimum in Arabidopsis thaliana: 7.9 [Turner 2005]
Cloning in Arabidopsis thaliana: expression in Escherichia coli [Turner 2005]; expressed in Escherichia coli [Berrin 2005]; a NADK3-GFP reporter fusion construct is expressed in Arabidopsis suspension-cultured cells [Waller 2010]
Purification in Arabidopsis thaliana: HiTrap Chelating HP column chromatography [Berrin 2005]
Names used in Arabidopsis thaliana: diphosphopyridine nucleotide (reduced) kinase [Turner 2005]; NAD(H) kinase [Turner 2005]; NADHK [Turner 2005]; NADK3 [Turner 2005, Chai 2006, Waller 2010]; nicotinamide adenine dinucleotide (reduced) kinase [Turner 2005]; NAD(H)K [Berrin 2005]; NADK-1 [Berrin 2005]; NADK1 (isoform) [Kawai 2008]

Protein in Fusarium oxysporum: studied in [Panagiotou 2008b]
Substrates and products in Fusarium oxysporum: ATP + NADH -> ADP + NADPH (uses NADH as the preferred diphosphonicotinamide nucleotide donor) [Panagiotou 2008b]; the purified enzyme presents almost no activity against NAD+ [Panagiotou 2008b]
Cofactors in Fusarium oxysporum: ATP [Panagiotou 2008b]
Metals and ions in Fusarium oxysporum: K+ (K+ is the only monovalent metal ion resulting higher NADH kinase activity by almost 1.5fold) [Panagiotou 2008b]
Inhibitors (-) in Fusarium oxysporum: Ag2+ (1 mM Ag+ lowers the activity to 3%) [Panagiotou 2008b]; beta-mercaptoethanol (slightly inhibits NADH kinase) [Panagiotou 2008b]; Ca2+ (no activity in the presence of 10 mM) [Panagiotou 2008b]; Cu2+ (1 mM Cu2+ lowers the activity to 33%) [Panagiotou 2008b]; Fe2+ (no activity in the presence of 10 mM) [Panagiotou 2008b]; NAD+ causes no inhibition of the enzyme [Panagiotou 2008b]; NADP+ (slightly inhibits NADH kinase) [Panagiotou 2008b]; Zn2+ (1 mM Zn2+ lowers the activity to 35%) [Panagiotou 2008b]
KM in Fusarium oxysporum: 0.13 mM for NADH [Panagiotou 2008b]; 2.59 mM for ATP [Panagiotou 2008b]
kcat in Fusarium oxysporum: 0.84 s-1 for ATP [Panagiotou 2008b]; 0.95 s-1 for NADH [Panagiotou 2008b]
Specific activity in Fusarium oxysporum: the crude extract shows a specific activity of 0.017 units/mg, the 65.62fold purified enzyme shows a specific activity of 1.11 units/mg [Panagiotou 2008b]
Subunits in Fusarium oxysporum: homodimer (2 * 72000, gel filtration) [Panagiotou 2008b]
Molecular weight in Fusarium oxysporum: 72000 Da (2 * 72000, gel filtration) [Panagiotou 2008b]; 156000 Da (gel filtration) [Panagiotou 2008b]
pH optimum in Fusarium oxysporum: 7.5 [Panagiotou 2008b]
pH range in Fusarium oxysporum: 6.5-8.5 (less than 30% of the peak activity is displayed in pH 6.5 and 8.5) [Panagiotou 2008b]
Temperature optimum in Fusarium oxysporum: 45 °C [Panagiotou 2008b]
pI in Fusarium oxysporum: 5.6 (isoelectric focusing) [Panagiotou 2008b]
pH stability in Fusarium oxysporum: 5.5 (the enzyme is very unstable at pH values higher than 5.5) [Panagiotou 2008b]
Thermal stability in Fusarium oxysporum: 50 °C (the enzyme retains 8% of the activity after 1 h at 50°C) [Panagiotou 2008b]
Purification in Fusarium oxysporum: Q-Sepharose column chromatography, Sephacryl S300 gel filtration, SP-Sepharose column chromatography, and t-butyl hydrophobic interaction column chromatography [Panagiotou 2008b]
Names used in Fusarium oxysporum: ATP-NADH kinase [Panagiotou 2008b]; ATP:NADH 2'-phosphotransferase [Panagiotou 2008b]

Protein in Micrococcus flavus: studied in [Mori 2005]
Substrates and products in Micrococcus flavus: ATP + NADH -> ADP + NADPH [Mori 2005]; tetrapolyphosphate + NADH -> tripolyphosphate + NADPH [Mori 2005]
Cofactors in Micrococcus flavus: ATP [Mori 2005]
KM in Micrococcus flavus: 0.32 mM for ATP (wild type enzyme) [Mori 2005]; 0.35 mM for NADH (with tetrapolyphosphate as the phosphate donor, wild type enzyme) [Mori 2005]; 0.45 mM for NADH (with ATP as the phosphate donor, wild type enzyme) [Mori 2005]; 0.47 mM for ATP (mutant enzyme G183R) [Mori 2005]; 0.58 mM for Tetrapolyphosphate (wild type enzyme) [Mori 2005]; 0.68 mM for Tetrapolyphosphate (mutant enzyme G183R) [Mori 2005]; 0.72 mM for NADH (with tetrapolyphosphate as the phosphate donor, mutant enzyme G183R) [Mori 2005]; 1.66 mM for NADH (with ATP as the phosphate donor, mutant enzyme G183R) [Mori 2005]
Specific activity in Micrococcus flavus: 3.04 µmol/min/mg (in the presence of 5 mM tetrapolyphosphate) [Mori 2005]; 8.66 µmol/min/mg (in the presence of 5 mM ATP) [Mori 2005]
Variants in Micrococcus flavus: G183R (mutant with partially retained NADH kinase activity) [Mori 2005]
Subunits in Micrococcus flavus: homodimer [Mori 2005]
Cloning in Micrococcus flavus: expressed in Escherichia coli BL21(DE3)pLysS cells [Mori 2005]
Purification in Micrococcus flavus: Butyl-Toyopearl 650M column chromatography [Mori 2005]
Names used in Micrococcus flavus: ATP-NADH kinase [Mori 2005]; Mfnk (exhibits polyphosphate- and ATP-dependent NADH kinase activities) [Mori 2005]

Protein in Mycobacterium tuberculosis: studied in [Mori 2005]
Substrates and products in Mycobacterium tuberculosis: ATP + NADH -> ADP + NADPH [Mori 2005]; tetrapolyphosphate + NADH -> tripolyphosphate + NADPH [Mori 2005]
Cofactors in Mycobacterium tuberculosis: ATP [Mori 2005]
Specific activity in Mycobacterium tuberculosis: 0.22 µmol/min/mg (in the presence of 5 mM tetrapolyphosphate) [Mori 2005]; 0.65 µmol/min/mg (in the presence of 5 mM ATP) [Mori 2005]
Cloning in Mycobacterium tuberculosis: expressed in Escherichia coli BL21(DE3)pLysS cells [Mori 2005]
Purification in Mycobacterium tuberculosis: Butyl-Toyopearl 650M column chromatography [Mori 2005]
Names used in Mycobacterium tuberculosis: ATP-NADH kinase [Mori 2005]; Ppnk (exhibits polyphosphate- and ATP-dependent NADH kinase activities) [Mori 2005]

Protein in Pichia membranifaciens: studied in [Ohno 1994]
Substrates and products in Pichia membranifaciens: ATP + NADH -> ADP + NADPH (specific for NADH) [Ohno 1994]
Specific activity in Pichia membranifaciens: amplification of NADH without the influence of coexisting NAD+, by phosphorylating NADH into NADPH and putting this NAPH through an NADP+-NADPH cycling system [Ohno 1994]
Localisation in Pichia membranifaciens: mitochondrion [Ohno 1994]
Thermal stability in Pichia membranifaciens: 30 °C (10 min, stable) [Ohno 1994]; 35 °C (10 min, 17% loss of activity) [Ohno 1994]; 40 °C (10 min, 40% loss of activity) [Ohno 1994]
Application in Pichia membranifaciens: analysis (the enzyme is useful for amplification of NADH in presence of excess NAD+ and is applicable to sensitive measurement of NAD+ dependent dehydrogenase or ist substrate) [Ohno 1994]

References:
[Griffiths 1972] Griffiths, M.M.; Bernofsky, C. Purification and properties of reduced diphosphopyridine nucleotide kinase from yeast mitochondria (1972), J. Biol. Chem., 247, 1473-1478.
[Ohno 1994] Ohno, T.; Suzuki, T.; Horiuchi, T. Specific amplification of NADH using NADH kinase in a reaction mixture containing excess NAD+ (1994), Biosci. Biotechnol. Biochem., 58, 976-977.
[Iwahashi 1989a] Iwahashi, Y.; Nakamura, T. Localization of the NADH kinase in the inner membrane of yeast mitochondria (1989), J. Biochem., 105, 916-921.
[Iwahashi 1989b] Iwahashi, Y.; Nakamura, T. Orientation and reactivity of NADH kinase in proteoliposomes (1989), J. Biochem., 105, 922-926.
[Iwahashi 1989c] Iwahashi, Y.; Hitoshio, A.; Tajima, N.; Nakamura, T. Characterization of NADH kinase from Saccharomyces cerevisiae (1989), J. Biochem., 105, 588-593.
[Strand 2003] Strand, M.K.; Stuart, G.R.; Longley, M.J.; Graziewicz, M.A.; Dominick, O.C.; Copeland, W.C. POS5 gene of Saccharomyces cerevisiae encodes a mitochondrial NADH kinase required for stability of mitochondrial DNA (2003), Eukaryot. Cell, 2, 809-820.
[Outten 2003] Outten, C.E.; Culotta, V.C. A novel NADH kinase is the mitochondrial source of NADPH in Saccharomyces cerevisiae (2003), EMBO J., 22, 2015-2024.
[Turner 2005] Turner, W.L.; Waller, J.C.; Snedden, W.A. Identification, molecular cloning and functional characterization of a novel NADH kinase from Arabidopsis thaliana (thale cress) (2005), Biochem. J., 385, 217-223.
[Shi 2005] Shi, F.; Kawai, S.; Mori, S.; Kono, E.; Murata, K. Identification of ATP-NADH kinase isozymes and their contribution to supply of NADP(H) in Saccharomyces cerevisiae (2005), FEBS J., 272, 3337-3349.
[Mori 2005] Mori, S.; Kawai, S.; Shi, F.; Mikami, B.; Murata, K. Molecular conversion of NAD Kinase to NADH kinase through single amino acid residue substitution (2005), J. Biol. Chem., 280, 24104-24112.
[Bieganowski 2006] Bieganowski, P.; Seidle, H.F.; Wojcik, M.; Brenner, C. Synthetic lethal and biochemical analyses of NAD and NADH kinases in Saccharomyces cerevisiae establish separation of cellular functions (2006), J. Biol. Chem., 281, 22439-22445.
[Berrin 2005] Berrin, J.; Brutesco, C.; Montillet, J.; Kazmaier, M.; Pierrugues, O.; Alonso, B.; Roby, D. Stress induces the expression of AtNADK-1, a gene encoding a NAD(H) kinase in Arabidopsis thaliana (2005), Mol. Genet. Genomics, 273, 10-19.
[Chai 2006] Chai, M.F.; Wei, P.C.; Chen, Q.J.; An, R.; Chen, J.; Yang, S.; Wang, X.C. NADK3, a novel cytoplasmic source of NADPH, is required under conditions of oxidative stress and modulates abscisic acid responses in Arabidopsis (2006), Plant J., 47, 665-674.
[Kawai 2008] Kawai, S.; Murata, K. Structure and function of NAD kinase and NADP phosphatase: key enzymes that regulate the intracellular balance of NAD(H) and NADP(H) (2008), Biosci. Biotechnol. Biochem., 72, 919-930.
[Hou 2009] Hou, J.; Vemuri, G.N.; Bao, X.; Olsson, L. Impact of overexpressing NADH kinase on glucose and xylose metabolism in recombinant xylose-utilizing Saccharomyces cerevisiae (2009), Appl. Microbiol. Biotechnol., 82, 909-919.
[Stuart 2009] Stuart, G.R.; Humble, M.M.; Strand, M.K.; Copeland, W.C. Transcriptional response to mitochondrial NADH kinase deficiency in Saccharomyces cerevisiae (2009), Mitochondrion, 9, 211-221.
[Waller 2010] Waller, J.C.; Dhanoa, P.K.; Schumann, U.; Mullen, R.T.; Snedden, W.A. Subcellular and tissue localization of NAD kinases from Arabidopsis: compartmentalization of de novo NADP biosynthesis (2010), Planta, 231, 305-317.
[Panagiotou 2008b] Panagiotou, G.; Papadakis, M.; Topakas, E.; Olsson, L.; Christakopoulos, P. Identification of NADH kinase activity in filamentous fungi and structural modelling of the novel enzyme from Fusarium oxysporum (2008), Process Biochem., 43, 1114-1120.
[Shi 2011] Shi, F.; Li, Z.; Sun, M.; Li, Y. Role of mitochondrial NADH kinase and NADPH supply in the respiratory chain activity of Saccharomyces cerevisiae (2011), Acta Biochim. Biophys. Sin., 43, 989-995.
[Lee 2013a] Lee, W.H.; Kim, J.W.; Park, E.H.; Han, N.S.; Kim, M.D.; Seo, J.H. Effects of NADH kinase on NADPH-dependent biotransformation processes in Escherichia coli (2013), Appl. Microbiol. Biotechnol., 97, 1561-1569.
[Lee 2013b] Lee, W.H.; Kim, M.D.; Jin, Y.S.; Seo, J.H. Engineering of NADPH regenerators in Escherichia coli for enhanced biotransformation (2013), Appl. Microbiol. Biotechnol., 97, 2761-2772.
[Pain 2010] Pain, J.; Balamurali, M.M.; Dancis, A.; Pain, D. Mitochondrial NADH kinase, Pos5p, is required for efficient iron-sulfur cluster biogenesis in Saccharomyces cerevisiae (2010), J. Biol. Chem., 285, 39409-39424.
[Ando 2011] Ando, T.; Ohashi, K.; Ochiai, A.; Mikami, B.; Kawai, S.; Murata, K. Structural determinants of discrimination of NAD+ from NADH in yeast mitochondrial NADH kinase Pos5 (2011), J. Biol. Chem., 286, 29984-29992.
[Tomas-Gamisans 2020] Tomas-Gamisans, M.; Andrade, C.C.P.; Maresca, F.; Monforte, S.; Ferrer, P.; Albiol, J. Redox engineering by ectopic overexpression of NADH kinase in recombinant Pichia pastoris (Komagataella phaffii) impact on cell physiology and recombinant production of secreted proteins (2020), Appl. Environ. Microbiol., 86, e02038-19 .
[Li 2018] Li, B.; Wang, X.; Tai, L.; Ma, T.; Shalmani, A.; Liu, W.; Li, W.; Chen, K. NAD kinases Metabolic targets controlling redox co-enzymes and reducing power partitioning in plant stress and development (2018), Front. Plant Sci., 9, 379 .
[Hong 2016] Hong, P.H.; Zhang, J.; Liu, X.J.; Tan, T.W.; Li, Z.J. Effect of NADH kinase on poly-3-hydroxybutyrate production by recombinant Escherichia coli (2016), J. Biosci. Bioeng., 122, 685-688 .